Glycine, serine and threonine metabolism (pathway)

ModelSEED model template for Gram-negative bacteria, version 7. Each reaction is followed by the functional roles that bring it into a model.

H2O + Glycine + 2 Cytochrome c3+ <=> NH3 + Glyoxalate + 2 H+ + 2 Cytochrome c2+ (rxn00267; conditional)
Glyoxalate + L-Serine <=> Glycine + Hydroxypyruvate (rxn00424; conditional)
  requires: Serine--glyoxylate aminotransferase (EC 2.6.1.45)
Pyruvate + L-Serine <=> L-Alanine + Hydroxypyruvate (rxn00422; conditional)
  requires: Serine--pyruvate aminotransferase (EC 2.6.1.51)
NAD + Glycerate <=> NADH + H+ + Hydroxypyruvate (rxn01011; conditional)
  requires: Hydroxypyruvate reductase, putative (EC 1.1.1.81) OR Hydroxypyruvate reductase (EC 1.1.1.81) OR Glyoxylate/hydroxypyruvate reductase A (EC 1.1.1.79) (EC 1.1.1.81) OR glycerate dehydrogenase (EC 1.1.1.29) OR glycerate dehydrogenase
NADP + Glycerate <=> NADPH + H+ + Hydroxypyruvate (rxn01013; conditional)
  requires: Hydroxypyruvate reductase, putative (EC 1.1.1.81) OR Hydroxypyruvate reductase (EC 1.1.1.81)
H2O + O2 + Glycine => NH3 + H2O2 + Glyoxalate (rxn00269; conditional)
  requires: Glycine oxidase ThiO (EC 1.4.3.19) OR D-amino-acid oxidase (EC 1.4.3.3)
2-Oxoglutarate + Glycine <=> L-Glutamate + Glyoxalate (rxn00275; conditional)
L-Glutamate + L-Aspartate4-semialdehyde <=> 2-Oxoglutarate + L-2,4-Diaminobutyrate (rxn04786; conditional)
  requires: Diaminobutyrate--2-oxoglutarate aminotransferase (EC 2.6.1.76) AND diaminobutyrate---2-oxoglutarate transaminase (EC 2.6.1.76)
2-Oxoglutarate + phosphoserine <=> L-Glutamate + 3-Phosphonooxypyruvate (rxn02914; conditional)
  requires: Phosphoserine aminotransferase (EC 2.6.1.52) OR Phosphoserine aminotransferase, putative (EC 2.6.1.52)
NAD + 3-Phosphoglycerate <=> NADH + H+ + 3-Phosphonooxypyruvate (rxn01101; conditional)
  requires: D-3-phosphoglycerate dehydrogenase (EC 1.1.1.95) OR D-3-phosphoglycerate dehydrogenase (EC 1.1.1.95) (PGDH) OR D-3-phosphoglycerate dehydrogenase
S-Adenosyl-L-methionine + Glycine <=> S-Adenosyl-homocysteine + H+ + Sarcosine (rxn00270; conditional)
H2O + O2 + Sarcosine => H2O2 + Glycine + Formaldehyde (rxn00433; conditional)
  requires: Sarcosine oxidase( EC:1.5.3.1 ) OR Sarcosine oxidase gamma subunit (EC 1.5.3.1) OR Sarcosine oxidase delta subunit (EC 1.5.3.1) OR Sarcosine oxidase beta subunit (EC 1.5.3.1) OR Sarcosine oxidase alpha subunit (EC 1.5.3.1)
Acetyl-CoA + Glycine => CoA + L-2-Amino-acetoacetate (rxn00274; conditional)
  requires: 2-amino-3-ketobutyrate coenzyme A ligase (EC 2.3.1.29)
NAD + L-Threonine <=> NADH + H+ + L-2-Amino-acetoacetate (rxn01068; conditional)
  requires: L-threonine 3-dehydrogenase (EC 1.1.1.103)
ATP + L-Aspartate <=> ADP + 4-Phospho-L-aspartate (rxn00337; conditional)
  requires: Aspartokinase (EC 2.7.2.4) OR Aspartokinase (EC 2.7.2.4) associated with ectoine biosynthesis
NADPH + H+ + 4-Phospho-L-aspartate => NADP + Phosphate + L-Aspartate4-semialdehyde (rxn01643; conditional)
  requires: Aspartate-semialdehyde dehydrogenase (EC 1.2.1.11)
Glycine + L-Arginine <=> Ornithine + Glycocyamine (rxn00404; conditional)
  requires: glycine amidinotransferase (EC 2.1.4.1)
H2O + phosphoserine => Phosphate + L-Serine (rxn00420; conditional)
  requires: Phosphoserine phosphatase rsbX (EC 3.1.3.3) OR Phosphoserine phosphatase (EC 3.1.3.3) OR polynucleotide 5'-phosphatase (EC 3.1.3.33)
L-Serine => NH3 + Pyruvate (rxn00165; conditional)
  requires: Threonine dehydratase, catabolic (EC 4.3.1.19) OR Threonine dehydratase biosynthetic (EC 4.3.1.19) OR Threonine dehydratase (EC 4.3.1.19) OR L-serine dehydratase 1 (EC 4.3.1.17) OR L-serine dehydratase (EC 4.3.1.17) OR (L-serine dehydratase, beta subunit (EC 4.3.1.17) AND L-serine dehydratase, alpha subunit (EC 4.3.1.17)) OR Threonine dehydratase (EC 4.3.1.19), eukaryotic type OR Putative amino-acid dehydratase (EC 4.2.-.-) OR threonine dehydratase OR pyridoxal-phosphate dependent enzyme family protein
Glycine + H+ + Succinyl-CoA => CoA + CO2 + 5-Aminolevulinate (rxn00599; conditional)
  requires: 5-aminolevulinate synthase (EC 2.3.1.37)
H2O + Cystathionine => NH3 + L-Cysteine + 2-Oxobutyrate (rxn00742; conditional)
  requires: Cystathionine gamma-lyase (EC 4.4.1.1)
L-Serine + H+ + H2S <=> H2O + L-Cysteine (rxn05909; conditional)
O2 + Choline => H2O2 + Betaine aldehyde (rxn00752; conditional)
H2O + NAD + Betaine aldehyde => NADH + 2 H+ + BET (rxn01867; conditional)
  requires: Betaine aldehyde dehydrogenase (EC 1.2.1.8)
Homocysteine + BET => L-Methionine + Dimethylglycine (rxn02028; conditional)
  requires: Betaine--homocysteine S-methyltransferase (EC 2.1.1.5)
H2O + Creatine <=> Urea + Sarcosine (rxn01142; conditional)
ATP + L-Homoserine => ADP + H+ + O-Phospho-L-homoserine (rxn01300; conditional)
  requires: Homoserine kinase (EC 2.7.1.39)
H2O + O-Phospho-L-homoserine => Phosphate + L-Threonine (rxn01069; conditional)
  requires: Threonine synthase (EC 4.2.3.1)
L-Threonine <=> Glycine + Acetaldehyde (rxn00541; conditional)
  requires: Low-specificity L-threonine aldolase (EC 4.1.2.5) OR Low-specificity L-threonine aldolase (EC 4.1.2.48)
L-Allothreonine <=> Glycine + Acetaldehyde (rxn04142; conditional)
  requires: Low-specificity L-threonine aldolase (EC 4.1.2.48)
NAD + L-Homoserine <=> NADH + H+ + L-Aspartate4-semialdehyde (rxn01301; conditional)
  requires: Homoserine dehydrogenase (EC 1.1.1.3)
NADP + L-Homoserine <=> NADPH + H+ + L-Aspartate4-semialdehyde (rxn01302; conditional)
  requires: Homoserine dehydrogenase (EC 1.1.1.3)
S-Adenosyl-L-methionine + Glycocyamine <=> S-Adenosyl-homocysteine + H+ + Creatine (rxn01373; conditional)
ATP + D-Lombricine => ADP + H+ + N-Phospho-D-lombricine (rxn02620; conditional)
NAD + 1-Aminopropan-2-ol <=> NADH + H+ + Aminoacetone (rxn02667; conditional)
  requires: (R)-aminopropanol dehydrogenase (EC 1.1.1.75)
H2O + O2 + Aminoacetone => NH3 + H2O2 + 2-Oxopropanal (rxn01833; conditional)
  requires: Amiloride-sensitive amine oxidase [copper-containing] precursor (EC 1.4.3.21) OR Monoamine oxidase (1.4.3.4) OR Amine oxidase, flavin-containing OR Amine oxidase [flavin-containing] A (EC 1.4.3.4) OR Amine oxidase [flavin-containing] (EC 1.4.3.4)
N-gamma-Acetyldiaminobutyrate <=> H2O + Ectoine (rxn04788; conditional)
  requires: L-ectoine synthase (EC 4.2.1.108)
Acetyl-CoA + L-2,4-Diaminobutyrate => CoA + H+ + N-gamma-Acetyldiaminobutyrate (rxn04787; conditional)
  requires: L-2,4-diaminobutyric acid acetyltransferase (EC 2.3.1.178)
NAD + Choline <=> NADH + H+ + Betaine aldehyde (rxn10770; conditional)
  requires: Choline dehydrogenase (EC 1.1.99.1) OR Alcohol dehydrogenase (EC 1.1.1.1) OR Alcohol dehydrogenase GbsB (type III ), essential for the utilization of choline (EC 1.1.1.1)
H2O + NADP + Betaine aldehyde => NADPH + 2 H+ + BET (rxn01868; conditional)
  requires: Betaine aldehyde dehydrogenase (EC 1.2.1.8)
NADP + Choline <=> NADPH + H+ + Betaine aldehyde (rxn12191; conditional)
H2O + O2 + Betaine aldehyde => H2O2 + H+ + BET (rxn11743; conditional)
D-Serine => NH3 + Pyruvate (rxn00166; conditional)
  requires: D-serine dehydratase (EC 4.3.1.18) OR (D-serine ammonia-lyase (EC 4.3.1.18) AND D-serine deaminase (EC 4.3.1.18) AND D-serine deaminase AND Putative cryptic D-serine deaminase (EC 4.3.1.18))
L-Serine <=> D-Serine (rxn00425; conditional)
H2O + Glycine + 5-10-Methylenetetrahydrofolate <=> L-Serine + Tetrahydrofolate (rxn00692; conditional)
  requires: Serine hydroxymethyltransferase (EC 2.1.2.1)
Tetrahydrofolate + S-Aminomethyldihydrolipoylprotein => NH3 + 5-10-Methylenetetrahydrofolate + Dihydrolipolprotein (rxn06600; conditional)
  requires: Glycine cleavage system H protein AND Aminomethyltransferase (glycine cleavage system T protein) (EC 2.1.2.10)
NAD + Dihydrolipolprotein <=> NADH + H+ + Lipoylprotein (rxn06493; conditional)
  requires: Dihydrolipoamide dehydrogenase (EC 1.8.1.4)
Glycine + H+ + Lipoylprotein => CO2 + S-Aminomethyldihydrolipoylprotein (rxn06377; conditional)
  requires: Glycine dehydrogenase [decarboxylating] (glycine cleavage system P protein) (EC 1.4.4.2) OR Glycine dehydrogenase [decarboxylating] (glycine cleavage system P2 protein) (EC 1.4.4.2) OR Glycine dehydrogenase [decarboxylating] (glycine cleavage system P1 protein) (EC 1.4.4.2)
L-Threonine => NH3 + 2-Oxobutyrate (rxn00737; conditional)
  requires: Threonine dehydratase, catabolic (EC 4.3.1.19) OR Threonine dehydratase biosynthetic (EC 4.3.1.19) OR Threonine dehydratase (EC 4.3.1.19) OR L-serine dehydratase 1 (EC 4.3.1.17) OR Threonine dehydratase (EC 4.3.1.19), eukaryotic type
H2O + 3-Phosphoglycerate => Phosphate + Glycerate (rxn01099; conditional)
ATP + Glycerate => ADP + H+ + 3-Phosphoglycerate (rxn01102; conditional)
  requires: D-glycerate 2-kinase (EC 2.7.1.-) OR Glycerate kinase (EC 2.7.1.31)
2-Phospho-D-glycerate <=> 3-Phosphoglycerate (rxn01106; conditional)
  requires: Phosphoglycerate mutase (EC 5.4.2.1) OR 2,3-bisphosphoglycerate-independent phosphoglycerate mutase (EC 5.4.2.1) OR 2,3-bisphosphoglycerate-independent phosphoglycerate mutase, archaeal type (EC 5.4.2.1) OR Phosphoglycerate mutase (EC 5.4.2.11) OR Phosphoglycerate mutase (2,3-diphosphoglycerate-independent), archaeal type (EC 5.4.2.12) OR 2,3-bisphosphoglycerate-independent phosphoglycerate mutase (EC 5.4.2.12)
H+ + L-2,4-Diaminobutyrate => CO2 + 1,3-Propanediamine (rxn07465; conditional)
O2 + 2-Oxoglutarate + Ectoine => CO2 + Succinate + 5-Hydroxyectoine (rxn07840; conditional)
ATP + Glycerate => ADP + H+ + 2-Phospho-D-glycerate (rxn08647; conditional)
  requires: Glycerate-2-kinase (EC 2.7.1.165) OR D-glycerate 2-kinase (EC 2.7.1.165)
L-Serine + Homocysteine <=> H2O + L-Cystathionine (rxn15167; conditional)
  requires: Cystathionine beta-synthase (EC 4.2.1.22)